Glycerolipid Metabolism in Clostridium ljungdahlii DSM 13528
Subsystem of iHN637, a genome-scale metabolic model of Clostridium ljungdahlii DSM 13528. It holds 1 reaction and 1 gene.

1. Glycerol dehydrogenase, EC 1.1.1.6
   Glycerol + Nicotinamide adenine dinucleotide → Dihydroxyacetone + H+ + Nicotinamide adenine dinucleotide - reduced  (cytosol)
   Genes: gldA [CLJU_RS13095]
   Rhea 13770, 13772; KEGG R01034; MetaNetX MNXR100326